Source: MetaCyc pathway diagram

Processes:
1. E-pyridine-3-aldoxime => 3-cyanopyridine + H2O
   catalysed by: aldoxime dehydratase
2. 3-cyanopyridine + H2O => nicotinamide
   catalysed by: nitrile hydratase (NhhA, NhhB)
3. nicotinamide + H2O => ammonium + nicotinate
   catalysed by: PncA (inhibited by NAD+); nicotinamidase; PNC1 (inhibited by NMN, ADP, NAD+, ADP-D-ribose); AmdA

Pathway name: aldoxime degradation

Identifier: P345-PWY
